MNXR171088: reaction in the MetaNetX namespace

Reaction: D-glucose (MNXM1364061) + 25-substituted-cholesterol (MNXM742966) = 25-substituted-cholesteryl beta-D-glucoside (MNXM742967) + H2O (WATER)
Not balanced or not checked.

The same reaction in each source database:
- Rhea 58312: 25-substituted-cholesteryl beta-D-glucoside + H2O = 25-substituted-cholesterol + D-glucose
